Relations of Homo sapiens MEOX1 in Comparative Toxicogenomics Database, through Pathway Commons
This database curates links between chemicals and genes. Its gene-to-gene pairs are inferred by rule, often only because both genes are linked to the same chemical, so the cited papers may not show a direct effect.

MEOX1 has its expression controlled by NOG [PMID 27188386].
MEOX1 is affected by 1,1,1-Trichloro-2-(o-chlorophenyl)-2-(p-chlorophenyl)ethane [PMID 19371625]; 17alpha-ethynylestradiol [PMID 26865667]; 17beta-estradiol [PMID 23019147]; 2,4-di-tert-butylphenol [PMID 36682590]; 5-fluorouracil [PMID 31711903]; 8'-apo-beta,psi-caroten-8'-al [PMID 17034753]; 9-cis-retinoic acid [PMID 17034753]; Arsenic Trioxide [PMID 26705709]; CGP 52608 [PMID 28238834]; CHIR 99021 [PMID 31711903, 36682590]; Delta(9)-tetrahydrocannabinol [PMID 29691375]; Doxylamine succinate [PMID 31711903]; Licochalcone B [PMID 33647349]; Resveratrol [PMID 23557933]; abacavir [PMID 31711903]; aflatoxin B1 [PMID 30157460]; all-trans-4-oxoretinoic acid [PMID 17034753]; all-trans-4-oxoretinol [PMID 17034753]; all-trans-retinoic acid [PMID 17034753, 20530235, 21934132, 31711903]; all-trans-retinol [PMID 17034753]; belinostat [PMID 26272509, 27188386]; benzo[a]pyrene [PMID 21569818, 27901495, 30659931]; benzo[e]pyrene [PMID 30157460]; beta-carotene [PMID 17034753]; bisphenol A [PMID 19371625, 20170705, 25181051, 34831106, 34947998].
MEOX1 is affected by bisphenol F [PMID 34831106]; carbamazepine [PMID 25979313]; copper(II) sulfate [PMID 19549813]; dabigatran [PMID 31711903]; diethylstilbestrol [PMID 19371625]; dorsomorphin [PMID 27188386]; doxorubicin [PMID 29803840]; entinostat [PMID 26272509, 27188386]; ethylene glycol [PMID 31711903]; genistein [PMID 19371625, 26865667]; isotretinoin [PMID 31711903]; mercury dibromide [PMID 26272509, 27188386]; methapyrilene [PMID 30157460]; methyl methanesulfonate [PMID 23649840]; methylmercury chloride [PMID 28001369]; mono(2-ethylhexyl) phthalate [PMID 31711903]; nilotinib [PMID 31711903]; p-chloromercuribenzoic acid [PMID 26272509, 27188386]; panobinostat [PMID 26272509, 27188386]; phenylmercury acetate [PMID 26272509, 27188386]; phenytoin [PMID 31711903]; sodium dodecyl sulfate [PMID 31734321]; sulforaphane [PMID 31838189]; thalidomide [PMID 31711903]; trichostatin A [PMID 24935251, 26272509, 27188386].
MEOX1 is affected by triclosan [PMID 29596926, 30510588]; valproic acid [PMID 23179753, 24383497, 24935251, 25979313, 26272509, 27188386 and 4 more]; vorinostat [PMID 26272509, 27188386]; zearalenone [PMID 19371625].
MEOX1 is in a complex with RORA.